Organism: Homo sapiens
Source: CORUM
Cell line: in vitro
Purification: far western blotting; pull down; x-ray crystallography; blue native page
Reference: PMID 23814056

Subunits (3):
- RAP1B (RAP1B, member of RAS oncogene family): Ras-related protein Rap-1b
- HEG1 (heart development protein with EGF like domains 1): Protein HEG homolog 1
- KRIT1 (KRIT1 ankyrin repeat containing): Krev interaction trapped protein 1

Complex: HEG1-KRIT1-RAP1B complex
KRIT1 FERM domain can bind Rap1 GTPase and HEG1 cytoplasmic tail. The biological function of KRIT1 requires that its FERM domain physically interacts with both the small GTPase Rap1 and the cytoplasmic tail of the Heart of glass (HEG1) membrane anchor.
Synonyms: CCM1-HEG1-RAP1 complex
Functions: GTPase activity; plasma membrane
Disease: CCMs (Cerebral Cavernous Malformations ) occur in both sporadic and autosomal dominant inherited forms, and the latter are due to heterozygous mutations at three loci, CCM1 (KRIT1), CCM2 (OSM), and CCM3 (PDCD10).
